dicloran
Homo sapiens, Comparative Toxicogenomics Database, MeSH C004354

Interactions in context:
- dicloran inhibits the reaction [[6-fluorotestosterone co-treated with Norgestrel] binds to and results in increased activity of AR protein] (PMID 33049310)
- dicloran binds to and results in increased activity of ESR1 protein (PMID 33049310)
- dicloran binds to and results in increased activity of ESR2 protein (PMID 33049310)
- dicloran binds to and results in increased activity of NR1I2 protein (PMID 33049310)
- dicloran binds to and results in increased activity of PPARG protein (PMID 33049310)
- dicloran binds to and results in increased activity of THRA protein (PMID 33049310)
- dicloran binds to and results in increased activity of THRB protein (PMID 33049310)

Effects on cell and tissue processes:
- dicloran results in increased cellular response to DNA damage stimulus, in Hep G2 Cells (PMID 19591892)
